1 reaction in ModelSEED biochemistry, ordered through shared intermediates.

1. rxn05887 | Hydrogen:NAD+ oxidoreductase | NAD + H2 <=> NADH + H+ | EC 1.12.1.2, 1.12.1.5; dG'0 14.4 +/- 1.5 kcal/mol (dGPredictor)

Name of this MetaCyc pathway: hydrogen production II
Classes: Hydrogen Oxidation; Hydrogen Production; Chemoautotrophic Energy Metabolism; Generation of Precursor Metabolite and Energy
Contained in: superpathway of hydrogen production